A KEGG ortholog group

## Functional classification
  KEGG Orthology (KO) > Brite Hierarchies > Protein families: signaling and cellular processes > Transporters
  Transporters > Solute carrier family (SLC) > SLC21/ASLCO: Organic anion transporter

Name of this ortholog: solute carrier organic anion transporter family, member 3A
KEGG ortholog K14353
Symbol: SLCO3A

## Genes in model organisms
  Homo sapiens (human): SLCO3A1
  Mus musculus (house mouse): Slco3a1
  Drosophila melanogaster (fruit fly): Oatp30B
  Rattus norvegicus (rat): Slco3a1
  Danio rerio (zebrafish): slco3a1a, slco3a1b

## Cross-references
  GO: 0015347
  TC: 2.A.60.1

## References
  Hagenbuch B and Meier PJ. Organic anion transporting polypeptides of the OATP/ SLC21 family: phylogenetic classification as OATP/ SLCO superfamily, new nomenclature and molecular/functional properties. Pflugers Arch 447:653-65 (2004) doi:10.1007/s00424-003-1168-y
